melatonin + H2O = 5-methoxytryptamine + acetate
Rhea reaction RHEA:67208

Left side:
- melatonin: CHEBI:16796; formula C13H16N2O2, charge 0; SMILES COc1ccc2[nH]cc(CCNC(C)=O)c2c1
- H2O [water]: CHEBI:15377; formula H2O, charge 0; SMILES O
Right side:
- 5-methoxytryptamine [5-methoxytryptamine(1+)]: CHEBI:166874; formula C11H15N2O, charge 1; SMILES COc1ccc2[nH]cc(CC[NH3+])c2c1
- acetate: CHEBI:30089; formula C2H3O2, charge -1; SMILES CC(=O)[O-]
Reaction SMILES (left to right): COC1=C/C=C2/NC=C(CCNC(C)=O)/C2=C\1.[H]O[H]>>COC1=C/C=C2\NC=C(CC[NH3+])\C2=C\1.CC(=O)[O-]
Status: approved, chemically balanced.
Gene Ontology function: GO:0047416 arylalkyl acylamidase activity
Cross-references: MetaCyc RXN-11066
Specific form of: an N-acetylarylalkylamine + H2O = an aralkylamine + acetate (RHEA:10352)

Enzymes curated in Swiss-Prot (7 proteins, 7 organisms):
- Arabidopsis thaliana (Mouse-ear cress): HDA14, Histone deacetylase 14, chloroplastic (Q941D6; physiological direction left-to-right; experimental; PMID:29247559)
- Homo sapiens (Human): AADAC, Deacylase AADAC (P22760; physiological direction left-to-right; experimental; PMID:37002641)
- Oryza sativa subsp. japonica (Rice): HDAC10, Histone deacetylase 10, chloroplastic (Q2QWU2; physiological direction left-to-right; experimental; PMID:29247559)
- Bos taurus (Bovine): AADAC, Deacylase AADAC (Q0P5B7; physiological direction left-to-right; by similarity)
- Mus musculus (Mouse): Aadac, Deacylase AADAC (Q99PG0; physiological direction left-to-right; by similarity)
- Oryctolagus cuniculus (Rabbit): AADAC, Deacylase AADAC (Q7M370; physiological direction left-to-right; by similarity)
- Rattus norvegicus (Rat): Aadac, Deacylase AADAC (Q9QZH8; physiological direction left-to-right; by similarity)

Literature: PMID:29247559
